# TUBA1A
Organism: Homo sapiens

Complexes listed under this subunit:
- TUBB3 x6, TUBA1A x6 [PDB; PDB:5jco]
- TUBA1A, VASH1, SVBP [PDB; PDB:6j8f]
- TUBB4B, TUBA1A [PDB, hu.MAP; PDB:8sh7]
- TUBB4B x38, TUBA1A x38, SPACA9 x33 [PDB; PDB:7un1]
- TUBB3 x2, TUBA1A x2, VASH1 x2, SVBP x2 [PDB; PDB:6wsl]
- TBCE-TBCB-tubulin(alpha) complex: TBCE, TUBA1A, TBCB [CORUM; PMID 28126905]
- CFAP90 x2, CIMIP2C x4, CFAP144, CIMIP2B x7, PIERCE2, TUBB4B x153, CFAP210 x3, PIERCE1 x2, EFHC2 x4, EFHC1 x3, CFAP276 x3, CFAP126 x3, CFAP95 x2, CFAP141, CFAP161 x2, CFAP77 x5, TUBA1A x149, CFAP107 x2, CFAP52 x3, EFHB x2, MNS1 x2, ENKUR x4, TEKT4 x8, TEKT1 x5, SPACA9 x21, CFAP53 x2, PACRG x6, SPAG8, TEKT3 x5, RIBC2 x5, CFAP68, TEKT2 x10, CFAP45 x4, NME7 x2, CFAP20 x7 [PDB; PDB:7ung]